MNXR135715: 3-oxoacyl-[acyl-carrier-protein] synthase (n-C18:1)

Reaction: CO2 + 3-oxo-cis-vacc-11-enoyl-[acyl-carrier protein] + ACP = Hexadecenoyl-ACP + Malonyl-acyl-carrierprotein-
Not balanced or not checked.
Compounds:
- CO2 (MNXM13; chebi:16526), CO2, charge 0, SMILES O=C=O
- 3-oxo-cis-vacc-11-enoyl-[acyl-carrier protein] (MNXM6840; biggM:3ocvac11eACP)
- ACP (MNXM740696; seedM:cpd11493)
- Hexadecenoyl-ACP (MNXM162372; seedM:cpd15239)
- Malonyl-acyl-carrierprotein- (MNXM731940; seedM:cpd11492)
EC numbers: 2.3.1.41 (beta-ketoacyl-[acyl-carrier-protein] synthase I)

The same reaction in each source database:
- ModelSEED rxn08002 (3-oxoacyl-[acyl-carrier-protein] synthase (n-C18:1); 3-oxoacyl-[acyl-carrier-protein] synthase ((11Z)-n-C18:1); 3OAS181): Malonyl-acyl-carrierprotein- + Hexadecenoyl-ACP = CO2 + ACP + 3-oxo-cis-vacc-11-enoyl-[acyl-carrier protein]
- ModelSEED rxn34704 (3-oxoacyl-[acyl-carrier-protein] synthase ((11Z)-n-C18:1); 3-oxoacyl-[acyl-carrier-protein] synthase (n-C18:1); R_3OAS181): Malonyl-acyl-carrierprotein- + Hexadecenoyl-ACP = CO2 + ACP + 3-oxo-cis-vacc-11-enoyl-[acyl-carrier protein]
